Curated chemical-gene interactions, Comparative Toxicogenomics Database
Organism: organism not stated

Interactions in context:
- the compound binds to and results in increased activity of OPRL1 protein (PMID 19945794)

Compound: nociceptin-amide, Nphe(1)-(pF)Phe(4)-Aib(7)-Arg(14)-Lys(15)- (MeSH C525846)
